MNXR203531: valine amidinotransferase

Reaction: N-amidino-L-tyrosine + L-ornithine = L-arginine + L-tyrosine
Mass and charge balanced.
Compounds:
- N-amidino-L-tyrosine (MNXM1411985; chebi:232124), C10H13N3O3, charge 0, SMILES NC(=[NH2+])N[C@@H](CC1=CC=C(O)C=C1)C(=O)[O-]
- L-ornithine (MNXM741175; chebi:46911), C5H13N2O2, charge 1, SMILES [NH3+]CCC[C@H]([NH3+])C(=O)[O-]
- L-arginine (MNXM739527; chebi:32682), C6H15N4O2, charge 1, SMILES NC(=[NH2+])NCCC[C@H]([NH3+])C(=O)[O-]
- L-tyrosine (MNXM76; chebi:58315), C9H11NO3, charge 0, SMILES [NH3+][C@@H](CC1=CC=C(O)C=C1)C(=O)[O-]
EC numbers: 2.1.4.4 (valine amidinotransferase)

The same reaction in each source database:
- Rhea 82239: L-tyrosine + L-arginine = N-amidino-L-tyrosine + L-ornithine
